Organism: Salmonella typhimurium (strain LT2 / SGSC1412 / ATCC 700720)

Sub-pathway: isopentenyl diphosphate from 1-deoxy-D-xylulose 5-phosphate
Step 1 of 6: 1-deoxy-D-xylulose 5-phosphate reductoisomerase, gene dxr (STM0220), UniProt Q8ZRP3, EC 1.1.1.267
  1-deoxy-D-xylulose 5-phosphate + NADPH + H(+) => 2-C-methyl-D-erythritol 4-phosphate + NADP(+) [RHEA:13717]
  Cofactors: Mg(2+), Mn(2+)
  Function: Catalyzes the NADPH-dependent rearrangement and reduction of 1-deoxy-D-xylulose-5-phosphate (DXP) to 2-C-methyl-D-erythritol 4-phosphate (MEP).
  Evidence for the pathway: by sequence model
Step 2 of 6: 2-C-methyl-D-erythritol 4-phosphate cytidylyltransferase, gene ispD (STM2930), UniProt Q8ZMF6, EC 2.7.7.60
  2-C-methyl-D-erythritol 4-phosphate + CTP + H(+) = 4-CDP-2-C-methyl-D-erythritol + diphosphate [RHEA:13429]
  Function: Catalyzes the formation of 4-diphosphocytidyl-2-C-methyl-D-erythritol from CTP and 2-C-methyl-D-erythritol 4-phosphate (MEP).
  Evidence for the pathway: by sequence model
Step 3 of 6: 4-diphosphocytidyl-2-C-methyl-D-erythritol kinase, gene ispE (STM1779), UniProt P30753, EC 2.7.1.148
  4-CDP-2-C-methyl-D-erythritol + ATP = 4-CDP-2-C-methyl-D-erythritol 2-phosphate + ADP + H(+) [RHEA:18437]
  Function: Catalyzes the phosphorylation of the position 2 hydroxy group of 4-diphosphocytidyl-2C-methyl-D-erythritol.
Step 4 of 6: 2-C-methyl-D-erythritol 2,4-cyclodiphosphate synthase, gene ispF (STM2929), UniProt Q8ZMF7, EC 4.6.1.12
  4-CDP-2-C-methyl-D-erythritol 2-phosphate = 2-C-methyl-D-erythritol 2,4-cyclic diphosphate + CMP [RHEA:23864]
  Cofactors: a divalent metal cation
  Evidence for the pathway: by sequence model
Step 5 of 6: 4-hydroxy-3-methylbut-2-en-1-yl diphosphate synthase (flavodoxin), gene ispG (STM2523), UniProt P58671, EC 1.17.7.3
  (2E)-4-hydroxy-3-methylbut-2-enyl diphosphate + oxidized [flavodoxin] + H2O + 2 H(+) = 2-C-methyl-D-erythritol 2,4-cyclic diphosphate + reduced [flavodoxin] [RHEA:43604]
  Cofactors: [4Fe-4S] cluster
  Evidence for the pathway: by sequence model
Step 6 of 6: 4-hydroxy-3-methylbut-2-enyl diphosphate reductase, gene ispH (STM0049), UniProt P58679, EC 1.17.7.4
  isopentenyl diphosphate + 2 oxidized [2Fe-2S]-[ferredoxin] + H2O = (2E)-4-hydroxy-3-methylbut-2-enyl diphosphate + 2 reduced [2Fe-2S]-[ferredoxin] + 2 H(+) [RHEA:24488]
  dimethylallyl diphosphate + 2 oxidized [2Fe-2S]-[ferredoxin] + H2O = (2E)-4-hydroxy-3-methylbut-2-enyl diphosphate + 2 reduced [2Fe-2S]-[ferredoxin] + 2 H(+) [RHEA:24825]
  Cofactors: [4Fe-4S] cluster
  Evidence for the pathway: by sequence model

Pathway: isopentenyl diphosphate biosynthesis via DXP pathway (isoprenoid biosynthesis) in Salmonella typhimurium (strain LT2 / SGSC1412 / ATCC 700720).
